Pathway: menaquinone biosynthesis
Organism: Burkholderia mallei (strain NCTC 10247)

Class: Quinol/quinone metabolism

Sub-pathway: menaquinol from 1,4-dihydroxy-2-naphthoate
Step 2 of 2: Ubiquinone/menaquinone biosynthesis C-methyltransferase UbiE, gene ubiE (BMA10247_2398), UniProt A3MNT8, EC 2.1.1.163, 2.1.1.201
  a 2-demethylmenaquinol + S-adenosyl-L-methionine = a menaquinol + S-adenosyl-L-homocysteine + H(+) [RHEA:42640]
  a 2-methoxy-6-(all-trans-polyprenyl)benzene-1,4-diol + S-adenosyl-L-methionine = a 5-methoxy-2-methyl-3-(all-trans-polyprenyl)benzene-1,4-diol + S-adenosyl-L-homocysteine + H(+) [RHEA:28286]
  Function: Methyltransferase required for the conversion of demethylmenaquinol (DMKH2) to menaquinol (MKH2) and the conversion of 2-polyprenyl-6-methoxy-1,4-benzoquinol (DDMQH2) to 2-polyprenyl-3-methyl-6-methoxy-1,4-benzoquinol (DMQH2).
  Evidence for the pathway: by sequence model
